Cesium
organism not stated, Comparative Toxicogenomics Database, MeSH D002586

Interactions in context:
- APP protein modified form results in increased transport of Cesium (PMID 8380642)
- Tromethamine inhibits the reaction [APP protein modified form results in increased transport of Cesium] (PMID 8380642)
